Molybdopterin biosynthesis in Methanocella arvoryzae (strain DSM 22066 / NBRC 105507 / MRE50)

Class: Cofactor biosynthesis

Member: Probable GTP 3',8-cyclase, gene moaA (UNCMA_12130), UniProt Q0W3L5, EC 4.1.99.22
  GTP + AH2 + S-adenosyl-L-methionine = (8S)-3',8-cyclo-7,8-dihydroguanosine 5'-triphosphate + 5'-deoxyadenosine + L-methionine + A + H(+) [RHEA:49576]
  Cofactors: [4Fe-4S] cluster
  Function: Catalyzes the cyclization of GTP to (8S)-3',8-cyclo-7,8-dihydroguanosine 5'-triphosphate.
  Evidence for the pathway: by sequence model
